Pathway figure: Hypothesis of a therapy using mTOR inhibitors (Everolimus) in COVID-19
Paper: An Open Question: Is It Rational to Inhibit the mTor-Dependent Pathway as COVID-19 Therapy?. Giuseppe Terrazzano, et al. Front Pharmacol. 2020;11:856. PMC7273850, F1
Text mining of the figure suggests these Homo sapiens genes: MTOR, IL6, IL17A

Caption: The hypothesis of a therapy using mTOR inhibitors (Everolimus) in COVID-19. The critical phases of COVID-19 show pathophysiological aspects resembling a sort of immune response hypersensitivity, mediated by exacerbated immune mechanism and cytokine storm. mTOR inhibition (i.e., by Everolimus) could act in reducing SARS-CoV2 replication (A), in inhibiting the cytokine storm dependent on the hyper-activated-STAT3 pathway (B), in contrasting Treg down-regulation, and in reducing conventional hyper-reactive T cells (C) in COVID-19. Current step-use of Tocilizumab, Hydrochloroquine, Heparin, and Steroids is reported in the figure.
